SLCO3A1 (Homo sapiens): relations recorded in Comparative Toxicogenomics Database
Gene-to-gene relations here were derived automatically, often by joining two papers through a shared chemical. They need not mean that one gene acts on the other.

SLCO3A1 catalyses a step that precedes the step catalysed by UGT2B15 [PMID 7835232, 28887287].
SLCO3A1 has its expression controlled by TGFB1 [PMID 30165855].
SLCO3A1 is affected by (-)-epigallocatechin 3-gallate [PMID 22079256]; 17beta-estradiol [PMID 17404688, 30165855]; Arsenic [PMID 25304211]; Arsenic Trioxide [PMID 15761015]; CGP 52608 [PMID 28238834]; CH-223191 [PMID 28655636]; S-(1,2-dichlorovinyl)-L-cysteine [PMID 35811015]; all-trans-retinoic acid [PMID 33167477]; arsenite(3-) [PMID 23974009]; benzo[a]pyrene [PMID 20064835]; benzo[a]pyrene diol epoxide I [PMID 19150397]; benzylpenicillin [PMID 28887287]; bisphenol A [PMID 31601247]; cisplatin [PMID 22023808, 27392435]; cyclosporin A [PMID 28887287]; doxorubicin [PMID 29803840]; estrone 3-sulfate [PMID 28887287]; fonofos [PMID 22847954]; indoxyl sulfate [PMID 28887287]; lead(0) [PMID 37386098]; lipopolysaccharide [PMID 35811015]; ozone [PMID 35430440]; paracetamol [PMID 29067470, 33387578]; parathion [PMID 22847954]; potassium chromate [PMID 22079256].
SLCO3A1 is affected by progesterone [PMID 17404688]; simvastatin hydroxy acid [PMID 28887287]; sodium arsenite [PMID 22714537]; sulforaphane [PMID 31838189]; terbufos [PMID 22847954]; valproic acid [PMID 19101580, 23179753, 25979313, 27188386, 29154799]; zoledronic acid [PMID 20977926, 24714768].
SLCO3A1 is in a complex with RORA.